Genetic Dissection of Aversive Associative Olfactory Learning and Memory in Drosophila Larvae
Genetic Dissection of Aversive Associative Olfactory Learning and Memory in Drosophila Larvae. Annekathrin Widmann, et al. PLoS Genet. 2016 Oct;12(10):e1006378. PMC5074598, Fig 8

A: Memory formation in Drosophila larvae occurs through at least two different components, which are genetically and functionally distinct. First, larval short-term memory (lSTM, light blue) occurs immediately after training, but decays within 20 minutes. Second, larval anesthesia-resistant memory (lARM, light magenta) also appears immediately after training, but lasts for a longer period of time. In contrast to lSTM lARM is resistant to anesthetic disruption. At any given time interval after training the observed memory is the summed output of both components. B: Memory formation in Drosophila larvae after classical olfactory conditioning depends on protein kinase A (PKA) and protein kinase C (PKC) function, which are involved in two different signaling pathways. During conditioning MB KCs receive an olfactory stimulus via cholinergic projection neurons (conditioned stimulus CS) and a punishing stimulus from dopaminergic neurons (unconditioned stimulus US). In KCs binding of dopamine leads to a dissociation of a G protein subunit from G-protein coupled receptors (GPCR). The CS is perceived by KCs via acetylcholine receptors (AChR). Its activation leads to an opening of a voltage-dependent calcium channel (VDCC) and leads to an intracellular Ca2+ influx. This mechanism is thought to be shared between both signaling pathways. In the classical pathway (left side, molecular elements tested in this study are highlighted in light blue), coincident stimulation of CS and US leads to an activation of type I adenylyl cyclase (AC) via Ca2+/Calmodulin and dopamine dependent G protein (Gαs) signaling, respectively. Active AC catalyzes the intracellular cAMP production, which is negatively regulated through a phosphodiesterase (PDE) to maintain cAMP concentrations at a tolerable level. cAMP serves as a regulatory signal for PKA, which phosphorylates different substrates like Synapsin (Syn) or CREB in order to induce short or long-lasting presynaptic plasticity. PKC signaling (right side, molecular elements tested in this study are highlighted in light magenta) has been shown in different species as an integral pathway for memory formation. Dopamine receptors were reported to couple to Gαq to regulate phospholipase C (PLC). Activation of PLC increases intracellular inositol triphosphate (IP3) and diacylglycerol (DAG) levels. Whereas IP3 stimulates the release of Ca2+ from the endoplasmic reticulum, DAG is a physiological activator of PKC. The downstream elements of PKC are not well described. We suggest that lSTM formation depends on the classical cAMP/PKA pathway, whereas early lARM formation depends on PKC signaling rather than on cAMP/PKA signaling. This assumption is based on the analysis of nine different genes (light purple: lARM phenotype, light blue: lSTM phenotype). In addition, we suggest that PKC can be linked with Radish (Rsh) and Bruchpilot (Brp) as direct or indirect downstream partners. This is so far hypothetical. Yet, a structural analysis on Rsh reported that it has several PKC phosphorylation sites. Ultimately, regulation of Brp via PKC signaling would change the organization of the active zone to provide a molecular substrate for presynaptic plasticity. DA: dopamine, Ach: Acetylcholine, CaM: Calmodulin, RP: reserve pool, RRP: readily releasable pool.

Possible Drosophila melanogaster genes, matched automatically to the figure's text: min, cs, da, Cam, us, ac, as, rp, red-shirt, Syn, brp, pi
